Reaction: NADP+ + Cholesterol <-> H+ + NADPH + Cholesta-5,7-dien-3beta-ol (SABIO-RK)
Pathways: Metabolic pathways; Steroid biosynthesis; Terpenoid backbone biosynthesis
KEGG Reaction: R01456
MetaNetX Reaction: MNXR147316
Rhea Reaction: 23985
MetaCyc Reaction: RXN66-323

Homo sapiens: 7-dehydrocholesterol reductase (EC 1.3.1.21), DHCR7 (Q9UBM7). Source: Molecular cloning and expression of the human delta7-sterol reductase (PMID 9465114).
  - Cholesta-5,7-dien-3beta-ol + H+ + NADPH => Cholesterol + NADP+; tissue liver; rate law Michaelis-Menten; recombinant; pH 7.4, 37 °C; concentration(unknown compound) 0.5 to 2 mg/ml, Km(Cholesta-5,7-dien-3beta-ol) 3e-05 M, Vmax 1.417e-08 mol s^-1 g^-1, concentration(NADPH) 0.002 M, concentration(Cholesta-5,7-dien-3beta-ol) 5e-05 to 0.0001333 M
  - NADPH + Cholesta-5,7-dien-3beta-ol + H+ => Cholesterol + NADP+; tissue liver; rate law Michaelis-Menten; recombinant; pH 7.4, 37 °C; concentration(Cholesta-5,7-dien-3beta-ol) 5e-05 to 0.0001333 M, concentration(NADPH) 0.002 M, Vmax 2.75e-08 mol s^-1 g^-1, Km(Cholesta-5,7-dien-3beta-ol) 5e-05 M, concentration(unknown compound) 0.5 to 2 mg/ml
  - NADPH + Cholesta-5,7-dien-3beta-ol + H+ => Cholesterol + NADP+; tissue liver; inhibited by 1,4-Bis-(2-chlorobenzylaminomethyl)cyclohexane
  - H+ + Cholesta-5,7-dien-3beta-ol + NADPH => Cholesterol + NADP+; tissue liver; inhibited by 4-(2-(4-(4-Cinnamyl)piperazine-7-yl)ethyl)-benzoic acid
  - NADPH + H+ + Cholesta-5,7-dien-3beta-ol => Cholesterol + NADP+; tissue liver; inhibited by Triparanol